A biochemical reaction

Equation:
D-Tagatose 6-phosphate <=> D-Fructose 6-phosphate

Compounds:
- D-Fructose 6-phosphate (C00085, C6H13O9P)
- D-Tagatose 6-phosphate (C01097, C6H13O9P)

Substrate-product pairs:
- D-Fructose 6-phosphate / D-Tagatose 6-phosphate (RC00289)

Pathways:
- Galactose metabolism (map00052)
- Metabolic pathways (map01100)

This reaction is D-tagatose 6-phosphate 4-epimerase.
KEGG reaction R11623

Enzymes:
- D-tagatose 6-phosphate 4-epimerase (EC 5.1.3.40)

Orthologs:
- D-tagatose 6-phosphate 4-epimerase (tag6PK, K21622)

Cross-references:
- RHEA: 51715
